Organism: Homo sapiens
Assembly: Heterotetramer

Components:
iron(3+) (CHEBI:29034), 1 copy
zinc(2+) (CHEBI:29105), 1 copy
calcium(2+) (CHEBI:29108), 8 copies
AKAP5 (A-kinase anchor protein 5, UniProt P24588), 1 copy
PPP3R1 (Calcineurin subunit B type 1, UniProt P63098), 1 copy
PPP3CA (Protein phosphatase 3 catalytic subunit alpha, UniProt Q08209), 1 copy
one of CALM1 (Calmodulin-1, UniProt P0DP23), CALM2 (Calmodulin-2, UniProt P0DP24), CALM3 (Calmodulin-3, UniProt P0DP25), 1 copy

EC: 3.1.3.16
Rhea reactions: RHEA:47004, RHEA:20629
PDB structures: 1aui, 3ll8
Evidence: biological system reconstruction evidence based on inference from background scientific knowledge used in manual assertion (ECO:0005547)
References: PMID 11015619

Complex: Calcineurin-Calmodulin-AKAP5 complex, alpha-R1 variant
Complex Portal accession: CPX-674
Also called: AKAP5:CALM1:PPP3CA:PPP3R1; AKAP5:CALM2:PPP3CA:PPP3R1; AKAP5:CALM3:PPP3CA:PPP3R1; Calcineurin - AKAP79 complex; CN - AKAP5 complex, alpha variant; PP2B - AKAP5 complex, alpha variant

Calcium-dependent, calmodulin-stimulated protein phosphatase calcineurin in complex with plasma-membrane anchor protein AKAP5. Calcineurin is important for cardiac development and pathophysiology, for nervous-system development and for some of the plastic changes in neurons that are believed to underlie learning and memory. AKAP5 recruits calcineurin to the vicinity of L-type Ca2+ channels for their activation by elevated Ca2+ entering the cell. AKAP5 balances the opposing effects of calcineurin and protein kinase A (PKA) (P17612) on neuronal voltage-gated L-type Ca2+ channels and coordinates the activities of calcineurin, PKA and PKC on a number of other channels and receptors. Despite its atypical PxIxIT calcineurin-recognition motif that confers stronger binding affinity by calcineurin than other substrates it allows for effective disengagement of calcineurin to couple channel activation with downstream signaling events. The calcineurin-AKAP5 complex has been shown to promote NFAT signaling.

Properties: Calcineurin is a heterodimer consisting of calcineurin A (PPP3CA) and calcineurin B (PPP3R1) subunits. Binding of AKAP5 occurs along beta-strand 14 of calcineurin A subunit.

Gene Ontology: calmodulin-dependent protein phosphatase activity (GO:0033192); cytosol (GO:0005829); ion channel binding (GO:0044325); positive regulation of calcium ion import across plasma membrane (GO:1905665); positive regulation of calcineurin-NFAT signaling cascade (GO:0070886); protein serine/threonine phosphatase complex (GO:0008287); protein serine/threonine phosphatase complex (GO:0008287)